# protein PBP4
KEGG ortholog K29000
Symbol: PBP4

Pathways
  Peroxisome - yeast (map04149)
